Bordbar2011_TissueSpecific-Myocyte_MetablicNetwork (BioModels MODEL1111070002): Glycolysis/ Gluconeogeneis
Organism: Homo sapiens
2 reactions and 3 genes.

reaction | equation | compartment | EC | gene rule | PMID
ACSm: acetyl-CoA synthetase | Acetate + ATP + Coenzyme A -> Acetyl-CoA + AMP + Diphosphate | mitochondrion | 6.2.1.1 | NM_032501.2 | -
ALCD2yf: alcohol dehydrogenase (ethanol, NADP), forward reaction | Ethanol + Nicotinamide adenine dinucleotide phosphate -> Acetaldehyde + H+ + Nicotinamide adenine dinucleotide phosphate - reduced | cytoplasm | - | NM_153326.1 or NM_006066.2 | -